Organism: Chloroflexus aggregans (strain MD-66 / DSM 9485)

Member: Acyl carrier protein, gene acpP (Cagg_0284), UniProt B8G2S8
  Location: Cytoplasm
  Function: Carrier of the growing fatty acid chain in fatty acid biosynthesis.
  Evidence for the pathway: by sequence model

Pathway: fatty acid biosynthesis (lipid metabolism) in Chloroflexus aggregans (strain MD-66 / DSM 9485).
